Organism: Streptomyces coelicolor (strain ATCC BAA-471 / A3(2) / M145)

Sub-pathway: chorismate from D-erythrose 4-phosphate and phosphoenolpyruvate
Step 1 of 7: Phospho-2-dehydro-3-deoxyheptonate aldolase, gene aroH (SCO2115), UniProt P80574, EC 2.5.1.54
  D-erythrose 4-phosphate + phosphoenolpyruvate + H2O = 7-phospho-2-dehydro-3-deoxy-D-arabino-heptonate + phosphate [RHEA:14717]
Step 2 of 7: 3-dehydroquinate synthase, gene aroB (SCO1494), UniProt Q9KXQ6, EC 4.2.3.4
  7-phospho-2-dehydro-3-deoxy-D-arabino-heptonate = 3-dehydroquinate + phosphate [RHEA:21968]
  Cofactors: NAD(+), Co(2+), Zn(2+)
  Location: Cytoplasm
  Evidence for the pathway: by sequence model
Step 3 of 7: 3-dehydroquinate dehydratase, gene aroQ (SCO1961), UniProt P15474, EC 4.2.1.10
  3-dehydroquinate = 3-dehydroshikimate + H2O [RHEA:21096]
Step 5 of 7: Shikimate kinase, gene aroK (SCO1495), UniProt Q9KXQ5, EC 2.7.1.71
  shikimate + ATP = 3-phosphoshikimate + ADP + H(+) [RHEA:13121]
  Cofactors: Mg(2+)
  Location: Cytoplasm
  Function: Catalyzes the specific phosphorylation of the 3-hydroxyl group of shikimic acid using ATP as a cosubstrate.
  Evidence for the pathway: by sequence model
Step 6 of 7: 3-phosphoshikimate 1-carboxyvinyltransferase 1, gene aroA1 (SCO5212), UniProt Q9K4A7, EC 2.5.1.19
  3-phosphoshikimate + phosphoenolpyruvate => 5-O-(1-carboxyvinyl)-3-phosphoshikimate + phosphate [RHEA:21256]
  Location: Cytoplasm
  Function: Catalyzes the transfer of the enolpyruvyl moiety of phosphoenolpyruvate (PEP) to the 5-hydroxyl of shikimate-3-phosphate (S3P) to produce enolpyruvyl shikimate-3-phosphate and inorganic phosphate.
  Evidence for the pathway: by sequence model
Step 6 of 7: 3-phosphoshikimate 1-carboxyvinyltransferase 2, gene aroA2 (SCO6819), UniProt Q9L213, EC 2.5.1.19
  3-phosphoshikimate + phosphoenolpyruvate => 5-O-(1-carboxyvinyl)-3-phosphoshikimate + phosphate [RHEA:21256]
  Location: Cytoplasm
  Function: Catalyzes the transfer of the enolpyruvyl moiety of phosphoenolpyruvate (PEP) to the 5-hydroxyl of shikimate-3-phosphate (S3P) to produce enolpyruvyl shikimate-3-phosphate and inorganic phosphate.
  Evidence for the pathway: by sequence model
Step 7 of 7: Chorismate synthase, gene aroC (SCO1496), UniProt Q9KXQ4, EC 4.2.3.5
  5-O-(1-carboxyvinyl)-3-phosphoshikimate = chorismate + phosphate [RHEA:21020]
  Cofactors: FMNH2
  Evidence for the pathway: by sequence model

Pathway: chorismate biosynthesis (metabolic intermediate biosynthesis) in Streptomyces coelicolor (strain ATCC BAA-471 / A3(2) / M145).
